MNXR101084: KDO(2)-lipid (A) exchange

Reaction: alpha-Kdo-(2->4)-alpha-Kdo-(2->6)-lipid A (E. coli) (MNXM730505) [side 1] = alpha-Kdo-(2->4)-alpha-Kdo-(2->6)-lipid A (E. coli) (MNXM730505) [side 2]
Mass and charge balanced. Transport between compartments.
Compounds:
- alpha-Kdo-(2->4)-alpha-Kdo-(2->6)-lipid A (E. coli) (MNXM730505; chebi:58540), C110H196N2O39P2, charge -6, SMILES CCCCCCCCCCCCCC(=O)O[C@H](CCCCCCCCCCC)CC(=O)O[C@@H]1[C@@H](NC(=O)C[C@@H](CCCCCCCCCCC)OC(=O)CCCCCCCCCCC)[C@H](OC[C@H]2O[C@H](OP(=O)([O-])[O-])[C@H](NC(=O)C[C@H](O)CCCCCCCCCCC)[C@@H](OC(=O)C[C@H](O)CCCCCCCCCCC)[C@@H]2O)O[C@H](CO[C@]2(C(=O)[O-])C[C@@H](O[C@]3(C(=O)[O-])C[C@@H](O)[C@@H](O)[C@@H]([C@H](O)CO)O3)[C@@H](O)[C@@H]([C@H](O)CO)O2)[C@H]1OP(=O)([O-])[O-]

The same reaction in each source database:
- BiGG EX_lipa_e (KDO(2)-lipid (A) exchange): KDO(2)-lipid (A) [model boundary] = KDO(2)-lipid (A) [extracellular]
- BiGG LIPAtex (Lipid A transport via vector (periplasm to extracellular)): KDO(2)-lipid (A) [extracellular] = KDO(2)-lipid (A) [periplasm]
- ModelSEED rxn08791 (lipid A transport via vector (periplasm to extracellular); LIPAtex; lipid A transport via vector): kdo2-lipid a [outside] = kdo2-lipid a [inside]
- ModelSEED rxn29473 (TRANS-RXNAVI-26433.ce.brachyexp.KDO2-LIPID-A_KDO2-LIPID-A; lipid A transport via vector): kdo2-lipid a [outside] = kdo2-lipid a [inside]
